Equation: a beta-D-galactosyl-(1->4)-N-acetyl-beta-D-glucosaminyl derivative + GDP-beta-L-fucose = an alpha-L-Fuc-(1->2)-beta-D-Gal-(1->4)-beta-D-GlcNAc derivative + GDP + H(+)
Left side:
- a beta-D-galactosyl-(1->4)-N-acetyl-beta-D-glucosaminyl derivative [β-D-galactosyl-(1→4)-N-acetyl-β-D-glucosaminide]: CHEBI:133507; formula C14H24NO11R, charge 0; SMILES *O[C@@H]1O[C@H](CO)[C@@H](O[C@@H]2O[C@H](CO)[C@H](O)[C@H](O)[C@H]2O)[C@H](O)[C@H]1NC(C)=O
- GDP-beta-L-fucose [GDP-β-L-fucose(2−)]: CHEBI:57273; formula C16H23N5O15P2, charge -2; SMILES C[C@@H]1O[C@H](OP(=O)([O-])OP(=O)([O-])OC[C@H]2O[C@@H](n3cnc4c(=O)[nH]c(N)nc43)[C@H](O)[C@@H]2O)[C@@H](O)[C@H](O)[C@@H]1O
Right side:
- an alpha-L-Fuc-(1->2)-beta-D-Gal-(1->4)-beta-D-GlcNAc derivative [α-L-fucosyl-(1→2)-β-D-galactosyl-(1→4)-N-acetyl-β-D-glucosaminide]: CHEBI:133510; formula C20H34NO15R, charge 0; SMILES *O[C@@H]1O[C@H](CO)[C@@H](O[C@@H]2O[C@H](CO)[C@H](O)[C@H](O)[C@H]2O[C@@H]2O[C@@H](C)[C@@H](O)[C@@H](O)[C@@H]2O)[C@H](O)[C@H]1NC(C)=O
- GDP [GDP(3−)]: CHEBI:58189; formula C10H12N5O11P2, charge -3; SMILES Nc1nc2c(ncn2[C@@H]2O[C@H](COP(=O)([O-])OP(=O)([O-])[O-])[C@@H](O)[C@H]2O)c(=O)[nH]1
- H(+) [hydron]: CHEBI:15378; formula H, charge 1; SMILES [H+]
Reaction SMILES (left to right): *O[C@@H]1O[C@H](CO)[C@@H](O[C@@H]2O[C@H](CO)[C@H](O)[C@H](O)[C@H]2O)[C@H](O)[C@H]1NC(C)=O.C[C@@H]1O[C@H](OP(=O)([O-])OP(=O)([O-])OC[C@H]2O[C@@H](N3/C=N\C4=C3N=C(N)NC4=O)[C@H](O)[C@@H]2O)[C@@H](O)[C@H](O)[C@@H]1O>>*O[C@@H]1O[C@H](CO)[C@@H](O[C@@H]2O[C@H](CO)[C@H](O)[C@H](O)[C@H]2O[C@@H]2O[C@@H](C)[C@@H](O)[C@@H](O)[C@@H]2O)[C@H](O)[C@H]1NC(C)=O.NC1=NC2=C(N=CN2[C@@H]2O[C@H](COP(=O)([O-])OP(=O)([O-])[O-])[C@@H](O)[C@H]2O)C(=O)N1.[H+]
Status: approved, chemically balanced.

Enzymes curated in Swiss-Prot (31 proteins, 23 organisms):
- Homo sapiens (Human): FUT1 (P19526; experimental; PMID:2118655); FUT2 (Q10981; physiological direction left-to-right; experimental; PMID:7876235)
- Mus musculus (Mouse): Fut1 (O09160; by similarity); Fut2 (Q9JL27; physiological direction left-to-right; experimental; PMID:11323419)
- Oryctolagus cuniculus (Rabbit): FUT1 (Q10979; by similarity); FUT2 (Q10983; physiological direction left-to-right; experimental; PMID:7721792)
- Rattus norvegicus (Rat): Fut1 (Q10980; by similarity); Fut2 (Q10984; physiological direction left-to-right; experimental; PMID:11179967, PMID:11341836)
- Sus scrofa (Pig): FUT2 (Q10982; physiological direction left-to-right; experimental; PMID:11132149, PMID:7592879); FUT1 (Q29043; by similarity)
- Alouatta belzebul (Red-handed howler monkey): FUT1 (Q866E1; by similarity)
- Alouatta caraya (Black howler monkey): FUT1 (Q866E4; by similarity)
- Aotus azarae (Azara's night monkey) (Simia azarae): FUT1 (Q866E6; by similarity)
- Aotus nancymaae (Ma's night monkey): FUT1 (Q866E7; by similarity)
- Ateles belzebuth (White-bellied spider monkey): FUT1 (Q866C7; by similarity)
- Bos taurus (Bovine): FUT1 (F6Q1T7; by similarity); FUT2 (Q28113; physiological direction left-to-right; by similarity)
- Gorilla gorilla gorilla (Western lowland gorilla): FUT2 (O77486; physiological direction left-to-right; by similarity); FUT1 (Q9TUD4; by similarity)
- Hylobates lar (Lar gibbon) (White-handed gibbon): FUT2 (Q9TTC7; physiological direction left-to-right; by similarity)
- Lagothrix lagotricha (Brown woolly monkey) (Humboldt's woolly monkey): FUT1 (Q866C9; by similarity)
- Leontocebus fuscicollis (Brown-mantled tamarin) (Saguinus fuscicollis): FUT1 (Q866D2; by similarity)
- Leontopithecus chrysomelas (Golden-headed lion tamarin) (Midas chrysomelas): FUT1 (Q866D6; by similarity)
- Mico humeralifer (Black and white tassel-ear marmoset) (Callithrix humeralifera): FUT1 (Q866D9; by similarity)
- Pan troglodytes (Chimpanzee): FUT2 (O77485; physiological direction left-to-right; by similarity); FUT1 (Q9TUD6; by similarity)
- Plecturocebus brunneus (Brown titi monkey) (Callicebus brunneus): FUT1 (Q866C5; by similarity)
- Pongo pygmaeus (Bornean orangutan): FUT2 (O77487; physiological direction left-to-right; by similarity)
- Saimiri boliviensis boliviensis (Bolivian squirrel monkey): FUT1 (Q866F0; by similarity)
- Saimiri sciureus (Common squirrel monkey): FUT1 (Q866F1; by similarity)
- Sapajus apella (Brown-capped capuchin) (Cebus apella): FUT1 (Q866E8; by similarity)

Literature: PMID:2464598, PMID:2118655, PMID:7592879, PMID:11323419, PMID:7876235, PMID:11132149, PMID:804484, PMID:7721792, PMID:11179967, PMID:11341836

Enzyme classification: EC 2.4.1.344, type 2 galactoside alpha-(1,2)-fucosyltransferase
Cross-references: MetaCyc RXN-18235; KEGG R11601
Comment: Citation (not indexed by PubMed): DOI: 10.1021/acscatal.6b02755 J Ye, X Liu, P Peng, W Yi, X Chen, F Wang, H Cao (2016) Diversity-oriented enzymatic modular assembly of ABO histo-blood group antigens. ACS Catalysis, 6, 12, 8140-8144
Rhea entry RHEA:50668.
